succinate dehydrogenase (electrogenic, proton-motive force generating)
EC 7.1.1.12
Class: Translocases > Catalysing the translocation of protons > Linked to oxidoreductase reactions
Systematic name: succinate:quinone oxidoreductase (electrogenic, proton-motive force generating)

[Reaction]
- succinate + menaquinone + 2 H+[side 1] = fumarate + menaquinol + 2 H+[side 2]

[Substrates]
- succinate; menaquinone; H+[side 1]

[Products]
- fumarate; menaquinol; H+[side 2]

[Comment]
- The enzyme is very similar to EC 1.3.5.1, succinate dehydrogenase, but differs by containing two heme molecules (located in the membrane anchor component) in addition to FAD and three iron-sulfur clusters. Unlike EC 1.3.5.1, this enzyme catalyses an electrogenic reaction, enabled by electron-bifurcation via the heme molecules. In the direction of succinate oxidation by menaquinone, which is endergonic, the reaction is driven by the transmembrane electrochemical proton potential. In the direction of fumarate reduction, the electrogenic electron transfer reaction is compensated by transmembrane proton transfer pathway known as the E-pathway, which results in overall electroneutrality.

[Orthologs]
- succinate dehydrogenase iron-sulfur subunit (frdB, fdrB, K25995)
- succinate dehydrogenase flavoprotein subunit (frdA, fdrA, K00233)

[History]
- EC 7.1.1.12 created 2022

[References]
- Lancaster CR. Wolinella succinogenes quinol:fumarate reductase-2.2-A resolution crystal structure and the E-pathway hypothesis of coupled transmembrane proton and electron transfer. Biochim Biophys Acta 1565:215-31 (2002) PMID:12409197
- Madej MG et al. Experimental evidence for proton motive force-dependent catalysis by the diheme-containing succinate:menaquinone oxidoreductase from the Gram-positive bacterium Bacillus licheniformis. Biochemistry 45:15049-55 (2006) PMID:17154542
- Lancaster CR et al. Electroneutral and electrogenic catalysis by dihaem-containing succinate:quinone oxidoreductases. Biochem Soc Trans 36:996-1000 (2008) PMID:18793177
- Lancaster CR. The di-heme family of respiratory complex II enzymes. Biochim Biophys Acta 1827:679-87 (2013) PMID:23466335
- Guan HH et al. Structural insights into the electron/proton transfer pathways in the quinol:fumarate reductase from Desulfovibrio gigas. Sci Rep 8:14935 (2018) PMID:30297797
